Organism: Rattus norvegicus

Ligands in cell-cell communication lists:
- Adgrl1 (Adhesion G protein-coupled receptor L1): listed by ConnectomeDB2025; PMID 22262843
- Cbln1 (Cerebellin-1): listed by ConnectomeDB2025; inferred from the human pair; PMID 20537373
- Cbln2 (Cerebellin-2): listed by ConnectomeDB2025; inferred from the human pair; PMID 36205393
- Clstn3 (Calsyntenin-3): listed by ConnectomeDB2025; inferred from the human pair; PMID 32434929
- Dag1: listed by ConnectomeDB2025; PMID 25157101
- Lrrtm1 (Leucine-rich repeat transmembrane neuronal protein 1): listed by ConnectomeDB2025; PMID 20519524, 30262834
- Lrrtm2 (Leucine-rich repeat transmembrane neuronal protein 2): listed by ConnectomeDB2025; PMID 20064387, 20064388, 20519524, 21424692, 30262834
- Lrrtm3 (Leucine-rich repeat transmembrane neuronal protein 3): listed by ConnectomeDB2025; inferred from the human pair; PMID 26776509
- Lrrtm4 (Leucine-rich repeat transmembrane neuronal protein 4): listed by ConnectomeDB2025; inferred from the human pair; PMID 23911103
- Nlgn1 (Neuroligin-1): listed by ConnectomeDB2025; PMID 14522992, 16242404, 8576240
- Nlgn2 (Neuroligin-2): listed by ConnectomeDB2025; PMID 16242404, 21424692, 8576240
- Nlgn3 (Neuroligin-3): listed by ConnectomeDB2025; PMID 8576240
- Nxph1 (Neurexophilin-1): listed by ConnectomeDB2025; PMID 31566781, 8699246, 9856994
- Nxph3 (Neurexophilin-3): listed by ConnectomeDB2025; PMID 31566781, 9856994
- Tafa1: listed by ConnectomeDB2025; inferred from the human pair; PMID 32706374
- Tafa2: listed by ConnectomeDB2025; inferred from the human pair; PMID 32706374
- Tafa3: listed by ConnectomeDB2025; inferred from the human pair; PMID 32706374
- Tafa4: listed by ConnectomeDB2025; inferred from the human pair; PMID 32706374

Receptor: Nrxn1
Protein name: Neurexin-1